GNG12: pathway-derived functional interactions
Reactome functional interaction network. Organism: Homo sapiens.

- GNG12 acts on [catalysis] ADCY2, ADCY5, ADCY6, CACNA1A, CACNA1B, CACNA1E, GARNL3, KCNJ3, KCNJ5, KCNJ6, KCNJ9, RAP1GAP.
- GNG12 is acted on by [catalysis] GCG, GCGR, PDC.
- GNG12 is functionally linked, without direction, to [same complex, shared input] ADORA3, ADRA2B, ADRA2C, ADRB1, ADRB2, ADRB3, BDKRB1, BDKRB2, CCL18, CCL20, CCL21, CCL26, CCL27, CHRM1, CHRM2, CHRM3, CHRM4, CHRM5, CX3CL1, DRD2, DRD4, GNAI1, GNAI2, GNAI3, GNAL, GNAO1, GNAQ, GNAT1, GRM1, GRM2, GRM3, GRM4, GRM5, GRM6, GRM7, GRM8, HRH2, HTR1A, HTR1B, HTR1D, HTR1E, HTR1F, HTR4, HTR5A, HTR6, HTR7, OPRD1, OPRK1, OPRL1, OPRM1, RHO, SSTR1, SSTR2, SSTR3, SSTR4, SSTR5.
- GNG12 is functionally linked, without direction, to [same complex] C5AR1, CCR1, CCR10, CCR4, CCR6, CCR7, CCR8, CXCR2, CXCR4, CXCR6, GNA15, GNAS, GNB1, GNB2, GNB3, GNB4.
- GNG12 is inhibited by (-) [inhibition] GPSM2.